WAS (Wiskott-Aldrich syndrome (eczema-thrombocytopenia))
Signalling relations curated in SPIKE. Organism: Homo sapiens.

- Member of: WAS/F (family)
- Upstream: PTPN12 inhibits (-) WAS by dephosphorylation [Badour 2004, PMID 14707117]
- Upstream: FYN activates (+) WAS by phosphorylation [Badour 2004, PMID 14707117]
- Interacts with: PTPN22 [PMID 19167335]; ARPC4 (Y2H) [PMID 17145710]; PTPRC [PMID 19167335]; ACTC1 (IP) [PMID 16189514]; PTPRG [PMID 19167335]; LCP2 (IP) [PMID 16189514]; VASP (IP) [PMID 16189514]; PTPRU [PMID 19167335]; WBP4 [PMID 16055720]; WIPF1 (IP) [PMID 9405671, 16189514]; WAS [PMID 10724160]; WAS [PMID 10724160]; FGR [PMID 7565724]; FYN (IP) [PMID 7565724, 14707117, 16713569]; CSNK2A1 (Y2H) [PMID 17145710]; ARHGAP1 (IP) [PMID 16189514]; SRC (IP) [PMID 16713569]; PIK3R1 (IP) [PMID 16713569]; CDC42 (IP) [PMID 8625410, 16189514]; PSTPIP1 (IP) [PMID 14707117, 16189514]; PTPRJ [PMID 19167335]; PLCG1 (IP) [PMID 16713569]; HCK (Y2H) [PMID 17145710]; PTPRZ1 [PMID 19167335]; PTPN12 [PMID 14707117, 19167335]
- Interacts with: ARPC3 (Y2H) [PMID 17145710]; GAS7 (IP) [PMID 16055720, 16713569]; NCK1 (IP) [PMID 7565724, 16189514]; ARPC1B [PMID 11943145]; ACTR2 (Y2H) [PMID 17145710]; PTPRB [PMID 19167335]; SYVN1 (IP) [PMID 16713569]; ACTR3 (Y2H) [PMID 17145710]; GRB2 (IP) [PMID 16713569]; RAC1 (IP) [PMID 8805223, 16189514]; TRIP10 (IP) [PMID 16713569]